EC 2.3.1.204: octanoyl-[GcvH]:protein N-octanoyltransferase

Class: Transferases (EC 2.-.-.-) > Acyltransferases (EC 2.3.-.-) > Transferring groups other than amino-acyl groups (EC 2.3.1.-)
Reaction catalysed:
- N(6)-octanoyl-L-lysyl-[glycine-cleavage complex H protein] + L-lysyl-[lipoyl-carrier protein] = N(6)-octanoyl-L-lysyl-[lipoyl-carrier protein] + L-lysyl-[glycine-cleavage complex H protein]
Rhea reactions: N(6)-[(R)-lipoyl]-L-lysyl-[glycine-cleavage complex H protein] + L-lysyl-[lipoyl-carrier protein] = L-lysyl-[glycine-cleavage complex H protein] + N(6)-[(R)-lipoyl]-L-lysyl-[lipoyl-carrier protein] (RHEA:16413); N(6)-octanoyl-L-lysyl-[glycine-cleavage complex H protein] + L-lysyl-[lipoyl-carrier protein] = N(6)-octanoyl-L-lysyl-[lipoyl-carrier protein] + L-lysyl-[glycine-cleavage complex H protein] (RHEA:20213)
Comments:
- In the bacterium Bacillus subtilis it has been shown that the enzyme catalyzes the amidotransfer of the octanoyl moiety from [glycine cleavage system H]-N(6)-octanoyl-L-lysine (i.e. octanoyl-GcvH) to the E2 subunit (dihydrolipoamide acetyltransferase) of pyruvate dehydrogenase.
Pathways recorded on its proteins:
- Protein modification; protein lipoylation via endogenous pathway; protein N(6)-(lipoyl)lysine from octanoyl-[acyl-carrier-protein] (16)

Swiss-Prot proteins (16 in 16 organisms):
- Anoxybacillus flavithermus (strain DSM 21510 / WK1): lipL (B7GML0)
- Bacillus anthracis: lipL (Q81JR5)
- Bacillus cereus (strain ATCC 14579 / DSM 31 / CCUG 7414 / JCM 2152 / NBRC 15305 / NCIMB 9373 / NCTC 2599 / NRRL B-3711): lipL (Q814N9)
- Bacillus subtilis (strain 168): lipL (P39648)
- Bacillus velezensis (strain DSM 23117 / BGSC 10A6 / LMG 26770 / FZB42) (Bacillus amyloliquefaciens subsp. plantarum): lipL (A7Z9Y5)
- Brevibacillus brevis (strain 47 / JCM 6285 / NBRC 100599): lipL (C0ZF00)
- Exiguobacterium artemiae (strain DSM 17290 / CCUG 55495 / CIP 109462 / JCM 13490 / 255-15) (Exiguobacterium sibiricum): lipL (B1YHU0)
- Exiguobacterium sp. (strain ATCC BAA-1283 / AT1b): lipL (C4KZ14)
- Geobacillus kaustophilus (strain HTA426): lipL (Q5KUD7)
- Halalkalibacterium halodurans (strain ATCC BAA-125 / DSM 18197 / FERM 7344 / JCM 9153 / C-125) (Bacillus halodurans): lipL (Q9K6A7)
- Kyrpidia tusciae (strain DSM 2912 / NBRC 15312 / T2) (Bacillus tusciae): lipL (D5WVB5)
- Lysinibacillus sphaericus (strain C3-41): lipL (B1I022)
- Macrococcoides caseolyticum (strain JCSC5402) (Macrococcus caseolyticus): lipL (B9E8M1)
- Oceanobacillus iheyensis (strain DSM 14371 / CIP 107618 / JCM 11309 / KCTC 3954 / HTE831): lipL (Q8EM39)
- Staphylococcus aureus (strain NCTC 8325 / PS 47): lipL (Q2G0I9)
- Staphylococcus epidermidis (strain ATCC 35984 / DSM 28319 / BCRC 17069 / CCUG 31568 / BM 3577 / RP62A): lipL (Q5HRF6)
